Pathway figure: Proposed signaling pathway
Paper: Protective Effect of Isoliquiritigenin against Ethanol-Induced Hepatic Steatosis by Regulating the SIRT1-AMPK Pathway. Ann-Yae Na, et al. Toxicol Res. 2018 Jan;34(1):23-29. PMC5776912, Fig. 5
Automatic matches of the figure's words to Homo sapiens gene names (unchecked): PRKAA1, PRKAG3, PRKAG2, PRKAB2, SREBF1, PRKAB1, PPARD, PPARG, PRKAG1, PRKAA2, PPARA, SIRT1

Caption: Proposed signaling pathway. Isoliquiritigenin (ISL) regulated hepatic lipid metabolism under ethanol exposure condition by up-regulating SIRT1-AMPK pathway, which led to dysregulation of the expression of lipogenesis.
